Overview of the core JA-signaling pathway
The Ubiquitin System and Jasmonate Signaling. Astrid Nagels Durand, et al. Plants (Basel). 2016 Mar;5(1):6. PMC4844421, F2

Overview of the core JA-signaling pathway. In the absence of JA-Ile, the activity of the TFs MYC2/3/4, bound to the G-box of JA-responsive promotors, is repressed by interaction with a JAZ protein that binds to the JAZ-interacting domain (JID) of MYC2/3/4 through their Jas domain. Upon perception of the hormone (green dot) by the co-receptor complex composed of a JAZ protein and the F-box component COI1 (SCFCOI1), which is potentiated by inositol pentakisphosphate (InsP5, blue dot), the CUL-RING E3 ligase (CRL) binds with SCFCOI1 and ubiquitinates the JAZ protein. Subsequently, JAZ proteins are degraded and MYC2/3/4 activate transcription of JA-responsive genes eventually resulting in a JA response. Figure adapted from Pauwels and Goossens [].

Automatic matches of the figure's words to Homo sapiens gene names (unchecked): RBX1, MAP3K6, WIZ, ZNF346, MAP3K5, CUL1
